Regulon: HTCS_Rgu-2 regulon
Organism: Bacteroides dorei DSM 17855
Source: RegPrecise 3
Regulator type: Transcription factor
Regulation mode: activator
Size: 28 genes in 8 operons
Method: comparative genomics reconstruction; positions are relative to the first gene's start codon
Biological process: Rhamnogalacturonides utilization
Regulator family: [Other]
Regulator locus tag: BACDOR_00410
Regulog: HTCS_Rgu-2 - Bacteroidaceae

Regulated operons:
- susC_Ara-3-susD_Ara-3-BVU_1007-BVU_1008. Site: TAGAGTATTCAACA-(6)-TGTACAATAATCCA at -118 (score 7.7). Genes: susC_Ara-3 (BACDOR_01719): TonB-dependent outer membrane transporter of arabinan oligosaccharides; susD_Ara-3 (BACDOR_01720): Outer membrane polysaccharide binding protein for arabinan oligosaccharides; BVU_1007 (BACDOR_01721): Conserved hypothetical protein; BVU_1008 (BACDOR_01722): Putative endo-arabinanase.
- BT4156-pehX4. Site: TGTATCATTTTTCA-(6)-TGTATGATTTTCCA at -69 (score 9.2). Genes: BT4156 (BACDOR_03323): Beta-galactosidase, GH2 family; pehX4 (BACDOR_03324): Polygalacturonase (EC 3.2.1.15 ).
- bguA-rghT-pehX3-BT4147-BVU_0185-pehX2-ramA. Site: TATACGAATTTCCA-(6)-TGTACTTCTTTCTA at -94 (score 9.3). Genes: bguA (BACDOR_00368): Beta-glucuronidase (EC 3.2.1.31); rghT (BACDOR_00367): Rhamnogalacturonan acetylesterase (EC 3.1.1.86); pehX3 (BACDOR_00366): Polygalacturonase (EC 3.2.1.15); BT4147 (BACDOR_00365): Conserved hypothetical protein; BVU_0185 (BACDOR_00364): Conserved hypothetical protein; pehX2 (BACDOR_00363): Predicted endopolygalacturonase; ramA (BACDOR_00362): Predicted alpha-L-rhamnosidase.
- BT2958-pehX5-BT4175-rhiN3-rhaU-HTCS_Rgu-2. Site: TGGACGAATTTCCA-(6)-TGTATCTTATTCTA at -85 (score 9.3). Genes: BT2958 (BACDOR_00405): Putative glycosil hydrolase, GH115 family; pehX5 (BACDOR_00406): Polygalacturonase (EC 3.2.1.15); BT4175 (BACDOR_00407): Predicted beta-galactosidase, PL11 family; rhiN3 (BACDOR_00408): Rhamnogalacturonyl hydrolase (EC 3.2.1.172); rhaU (BACDOR_00409): L-rhamnose mutarotase; HTCS_Rgu-2 (BACDOR_00410): Rhamnogalacturonan utilization hybrid two-component system, HTH AraC family.
- rhaH-BT4172. Site: TGAACGAATAAACA-(6)-TGAATGAATTTCTA at -108 (score 8.9). Genes: rhaH (BACDOR_00395): Rhamnogalacturonyl hydrolase; BT4172 (BACDOR_00396): Conserved hypothetical protein.
- ramA-BVU_0175-rgaE2-BVU_0177. Site: TGAACAATATTCCA-(6)-TGAATAAAATTCCA at -88 (score 9.6). Genes: ramA (BACDOR_00375): Alfa-L-rhamnosidase (EC 3.2.1.40); BVU_0175 (BACDOR_00374): Predicted methylesterase; rgaE2 (BACDOR_00373): Rhamnogalacturonan endolyase; BVU_0177 (BACDOR_00372): Predicted alpha-L-rhamnosidase, GH28 family.
- BT2680-BVU_0161. Site: TGAACGAATTTCTA-(6)-TGTATCTTATTCTA at -87 (score 9). Genes: BT2680 (BACDOR_00393): Beta-galactosidase (EC 3.2.1.23); BVU_0161 (BACDOR_00394): Predicted beta-galactosidase, PL11 family.
- rhiN2. Site: TGCATAATATTCAA-(6)-TGTACACATTTCCA at -91 (score 8.7). Genes: rhiN2 (BACDOR_00371): Rhamnogalacturonyl hydrolase (EC 3.2.1.172).
